# xylose:H+ symporter (D-xylose-proton symporter, xylE, UniProt P0AGF4)

Organism: Escherichia coli K-12

## Transport
β-D-xylopyranose: Periplasmic Space => Cytosol; Hydrogen Ion: Periplasmic Space => Cytosol (Active); transporter in Inner Membrane

## Function
Involved in transmembrane transporter activity. Uptake of D-xylose across the boundary membrane with the concomitant transport of protons into the cell (symport system).